Relations of Homo sapiens RDH8 in Comparative Toxicogenomics Database, through Pathway Commons

RDH8 is affected by 4,4'-sulfonyldiphenol [PMID 33476716]; N(alpha)-methyl-L-tryptophan [PMID 31054353]; amiodarone [PMID 19774075]; atrazine [PMID 22378314]; benzo[a]pyrene [PMID 27901495]; bisphenol F [PMID 33476716]; silicon dioxide [PMID 25895662].